Pathway: L-tryptophan biosynthesis
Organism: Methylibium petroleiphilum (strain ATCC BAA-1232 / LMG 22953 / PM1)

Class: Amino-acid biosynthesis

Sub-pathway: L-tryptophan from chorismate
Step 2 of 5: Anthranilate phosphoribosyltransferase, gene trpD (Mpe_A3461), UniProt A2SLH5, EC 2.4.2.18
  N-(5-phospho-beta-D-ribosyl)anthranilate + diphosphate = 5-phospho-alpha-D-ribose 1-diphosphate + anthranilate [RHEA:11768]
  Cofactors: Mg(2+)
  Evidence for the pathway: by sequence model
Step 3 of 5: N-(5'-phosphoribosyl)anthranilate isomerase, gene trpF (Mpe_A2158), UniProt A2SHS5, EC 5.3.1.24
  N-(5-phospho-beta-D-ribosyl)anthranilate = 1-(2-carboxyphenylamino)-1-deoxy-D-ribulose 5-phosphate [RHEA:21540]
  Evidence for the pathway: by sequence model
Step 5 of 5: Tryptophan synthase alpha chain, gene trpA (Mpe_A2156), UniProt A2SHS3, EC 4.2.1.20
  (1S,2R)-1-C-(indol-3-yl)glycerol 3-phosphate + L-serine = D-glyceraldehyde 3-phosphate + L-tryptophan + H2O [RHEA:10532]
  Function: The alpha subunit is responsible for the aldol cleavage of indoleglycerol phosphate to indole and glyceraldehyde 3-phosphate.
  Evidence for the pathway: by sequence model
Step 5 of 5: Tryptophan synthase beta chain, gene trpB (Mpe_A2157), UniProt A2SHS4, EC 4.2.1.20
  (1S,2R)-1-C-(indol-3-yl)glycerol 3-phosphate + L-serine = D-glyceraldehyde 3-phosphate + L-tryptophan + H2O [RHEA:10532]
  Cofactors: pyridoxal 5'-phosphate
  Evidence for the pathway: by sequence model
